MNXR110510: 3-(4-hydroxy-3-prenylphenyl)pyruvate:oxygen 1,2-oxidoreductase (4-hydroxy-3-prenylmandelate-forming)

Reaction: CO2 + 3-dimethylallyl-4-hydroxymandelate = 3-dimethylallyl-4-hydroxyphenylpyruvate + O2
Mass and charge balanced.
Compounds:
- CO2 (MNXM13; chebi:16526), CO2, charge 0, SMILES O=C=O
- 3-dimethylallyl-4-hydroxymandelate (MNXM6089; chebi:136890), C13H15O4, charge -1, SMILES CC(C)=CCC1=C(O)C=CC(C(O)C(=O)[O-])=C1
- 3-dimethylallyl-4-hydroxyphenylpyruvate (MNXM5518; chebi:74408), C14H15O4, charge -1, SMILES CC(C)=CCC1=C(O)C=CC(CC(=O)C(=O)[O-])=C1
- O2 (MNXM735438; chebi:15379), O2, charge 0, SMILES O=O
EC numbers: 1.13.11.83 (4-hydroxy-3-prenylphenylpyruvate oxygenase)

The same reaction in each source database:
- KEGG R06758 (3-(4-hydroxy-3-prenylphenyl)pyruvate:oxygen 1,2-oxidoreductase (4-hydroxy-3-prenylmandelate-forming)): 3-Dimethylallyl-4-hydroxyphenylpyruvate + Oxygen <=> 3-Dimethylallyl-4-hydroxymandelic acid + CO2
- MetaCyc RXN-14671: (4-hydroxy-3-prenylphenyl)pyruvate + dioxygen => 4-hydroxy-3-prenylmandelate + CO2
- Rhea 52908: 3-dimethylallyl-4-hydroxyphenylpyruvate + O2 = 3-dimethylallyl-4-hydroxymandelate + CO2
- ModelSEED rxn04579 (R06758): O2 + 3-Dimethylallyl-4-hydroxyphenylpyruvate = CO2 + 3-Dimethylallyl-4-hydroxymandelic acid
